# AM095
Type: synthetic organic

Targets:
- LPA1 receptor [LPAR1] (antagonist, selective; pIC50 6.0-6.1; human; PMID 21159750)
- LPA1 receptor [Lpar1] (antagonist; pIC50 6.1; mouse; PMID 21159750)